Organism: Homo sapiens
Source: CollecTRI2
Regulator class: transcription cofactor
Content: signed links from curated resources and from text mining of abstracts (ExTRI2); counts in brackets are statements of an increase or a decrease

Activated targets (3):
- LATS1 (large tumor suppressor kinase 1): ExTRI2 (3 up, 0 down); PMID 25023289, 32645410
- MMP13 (matrix metallopeptidase 13): ExTRI2; PMID 30808624
- TRIP6 (thyroid hormone receptor interactor 6): ExTRI2; PMID 33684622

Repressed targets (6):
- RAC1 (Rac family small GTPase 1): ExTRI2; PMID 32152405
- EGFR (epidermal growth factor receptor): ExTRI2; PMID 25690013
- PAK1 (p21 (RAC1) activated kinase 1): ExTRI2; PMID 37476197
- CDH5 (cadherin 5): ExTRI2; PMID 32327488
- YAP1 (Yes1 associated transcriptional regulator): ExTRI2 (0 up, 14 down); PMID 22948661, 22525271, 22689061, 32645410, 23613971, 31168824, 36896621, 35135548 and 3 more
- FLT4 (fms related receptor tyrosine kinase 4): ExTRI2; PMID 25690013

Targets with no sign in the literature, given a positive sign by the database's default rules (7):
- PRKCD (protein kinase C delta): ExTRI2; PMID 25690013
- STMN1 (stathmin 1): ExTRI2; PMID 31806880
- RC3H2 (ring finger and CCCH-type domains 2): ExTRI2; PMID 30209976
- CAV1 (caveolin 1): ExTRI2; PMID 32152405
- RIN1 (Ras and Rab interactor 1): ExTRI2; PMID 25690013
- CDH1 (cadherin 1): ExTRI2; PMID 28485805
- CTNNB1 (catenin beta 1): ExTRI2; PMID 12808048

Regulator: PTPN14 (protein tyrosine phosphatase non-receptor type 14)
